(Gal)2 (Ser/Thr)1
KEGG glycan G11089

Properties
- Mass: 324.3 (Ser/Thr)
- Composition: (Gal)2 (Ser/Thr)1

Cross-references
- CCSD
- GlyTouCan: G95894VW
- JCGGDB: JCGG-STR004799
